Neurotrophin Signaling Impairment by Viral Infections in the Central Nervous System
Neurotrophin Signaling Impairment by Viral Infections in the Central Nervous System. Karen Bohmwald, et al. Int J Mol Sci. 2022 May;23(10):5817. PMC9146244, F2

Viruses interfere with the normal signaling pathways of neurotrophins. The human immunodeficiency virus (HIV) can promote the increment of both proBDNF and mature BDNF in microglial cells. Additionally, HIV can downregulate the CREB pathway, decreasing the levels of BDNF and causing neuronal impairment. Finally, HIV can interfere with the MAPK/ERK pathway, decreasing the NGF levels and inducing neuronal death. The influenza virus (IV) lowers both BDNF and NGF levels. However, the pathway that alters to cause this effect has not been described. Regarding Epstein Barr virus (EBV) and herpes simplex virus-1 (HSV-1), their viral latency is induced by activating the PI3-K pathway activated by the NGF/TrkA association. Lastly, in the case of human respiratory syncytial virus (hRSV) and severe acute respiratory syndrome coronavirus 2 (SARS-CoV-2), it is known that they increase the levels of NGF and its high-affinity receptor TrkA. However, the effect that this interaction has remains unknown.

Candidate Homo sapiens genes, from OCR of the figure and alias matching: BDNF, CTNNB1, NGF
